(4S,5E,7Z,10Z,13Z,15E,17R,19Z)-4-hydroperoxy17-hydroxydocosa-5,7,10,13,15,19-hexaenoate (cpd31735) in ModelSEED biochemistry

formula C22H31O5, charge -1, mass 375.484; SMILES CC/C=C\C[C@@H](O)/C=C/C=C\C/C=C\C/C=C\C=C\[C@H](CCC(=O)[O-])OO; InChIKey ZKUDWLWHTKEJGJ-VDOHSOROSA-M

Synonyms: (4S,17R)-17-hydroxy-4-hydroperoxydocosahexaenoate; (4S,17R)-HHpDoHE; 4S-hydroperoxy,17R-hydroxydocosahexaenoate

MetaCyc CPD66-72

Formed in:
- O2 + (4Z,7E,10Z,13Z,15Z,17R,19Z)-17-hydroxydocosa 4,7,10,13,15,19-hexaenoate => (4S,5E,7Z,10Z,13Z,15E,17R,19Z)-4-hydroperoxy17-hydroxydocosa-5,7,10,13,15,19-hexaenoate (rxn41901)
Consumed in:
- (4S,5E,7Z,10Z,13Z,15E,17R,19Z)-4-hydroperoxy17-hydroxydocosa-5,7,10,13,15,19-hexaenoate => H2O + 4,5-epoxy-17R-hydroxy-6E,8E,10Z,13Z,15E19Z-docosahexaenoate (rxn47491)